Triacylglycerol Synthesis in Homo sapiens
Subsystem of RECON1, a genome-scale metabolic model of Homo sapiens. It holds 13 reactions and 24 genes.

1. Dihydroxyacetone phosphate acyltransferase
   Rtotalcoa c + Dihydroxyacetone phosphate => Acyl-dihydroxyacetone phosphate + CoA  (cytosol)
   Genes: GNPAT
   MetaNetX MNXR138228

2. Dihydroxyacetone phosphate acyltransferase
   Rtotalcoa c + Dihydroxyacetone phosphate => Acyl-dihydroxyacetone phosphate + CoA  (peroxisome/glyoxysome)
   Genes: GNPAT
   MetaNetX MNXR138228

3. Glycerol-3-phosphate acyltransferase
   Rtotalcoa c + Glycerol 3-phosphate => Lysophosphatidic acid (homo sapiens) + CoA  (cytosol)
   Genes: GPAM
   MetaNetX MNXR138489

4. 1-acylglycerol-3-phosphate O-acyltransferase 1
   Rtotal2coa c + Lysophosphatidic acid (homo sapiens) => CoA + Phosphatidic acid (homo sapiens)  (cytosol)
   Genes: AGPAT5 or AGPAT3 or AGPAT4 or AGPAT3 or AGPAT2 or AGPAT1 or GPAT4
   MetaNetX MNXR95557

5. Phosphatidic acid phosphatase
   H2O + Phosphatidic acid (homo sapiens) => Diacylglycerol (homo sapiens) + Phosphate  (cytosol)
   Genes: PLPP2 or PLPP3 or PLPP1 or PLPP1
   MetaNetX MNXR103073

6. Diacylglycerol acyltransferase
   Rtotal3coa c + Diacylglycerol (homo sapiens) => CoA + Triacylglycerol (homo sapiens)  (cytosol)
   Genes: DGAT2 or DGAT1
   MetaNetX MNXR138213

7. Lipase
   H2O + Triacylglycerol (homo sapiens) => R total 3 position + Diacylglycerol (homo sapiens) + H+  (cytosol)
   Genes: LPL
   MetaNetX MNXR138549

8. Lipase
   Diacylglycerol (homo sapiens) + H2O => Rtotal c + H+ + Monoacylglycerol 2 (homo sapiens)  (cytosol)
   Genes: LPL
   MetaNetX MNXR138550

9. Lipase
   H2O + Monoacylglycerol 2 (homo sapiens) => R total 2 position + Glycerol + H+  (cytosol)
   Genes: MGLL or MGLL
   MetaNetX MNXR138552

10. Monoacylglycerol acyltransferase
   Rtotalcoa c + Monoacylglycerol 2 (homo sapiens) => CoA + Diacylglycerol (homo sapiens)  (cytosol)
   Genes: MOGAT2 or MOGAT1
   MetaNetX MNXR138627

11. Glycerol-3-phosphate acyltransferase
   Rtotalcoa c + Glycerol 3-phosphate => Lysophosphatidic acid (homo sapiens) + CoA  (mitochondria)
   Genes: GPAM
   MetaNetX MNXR138489

12. Phospholipase
   H2O + Phosphatidylglycerol (homo sapiens) => 1 acyl phosphoglycerol + R total 2 position + H+  (extracellular space)
   Genes: PLA2G3
   MetaNetX MNXR138554

13. LPSe
   H2O + Triacylglycerol (homo sapiens) => R total 3 position + Diacylglycerol (homo sapiens) + H+  (extracellular space)
   Genes: PNLIPRP2 or PNLIPRP1 or LIPF or LIPC or LIPG or PNLIP
   MetaNetX MNXR138549